RHEA:49596: an N-acylsphing-4-enine + UDP-alpha-D-galactose = N-acyl-D-galactosylsphing-4-enine + UDP + H(+)

Left side:
- an N-acylsphing-4-enine [N-acylsphingosine]: CHEBI:52639; formula C19H36NO3R, charge 0; SMILES [1*]C(=O)N[C@@H](CO)[C@H](O)/C=C/CCCCCCCCCCCCC
- UDP-alpha-D-galactose [UDP-α-D-galactose(2−)]: CHEBI:66914; formula C15H22N2O17P2, charge -2; SMILES O=c1ccn([C@@H]2O[C@H](COP(=O)([O-])OP(=O)([O-])O[C@H]3O[C@H](CO)[C@H](O)[C@H](O)[C@H]3O)[C@@H](O)[C@H]2O)c(=O)[nH]1
Right side:
- N-acyl-D-galactosylsphing-4-enine [N-acyl-D-galactosylsphingosine]: CHEBI:83866; formula C25H46NO8R, charge 0; SMILES [1*]C(=O)N[C@@H](COC1O[C@H](CO)[C@H](O)[C@H](O)[C@H]1O)[C@H](O)/C=C/CCCCCCCCCCCCC
- UDP [UDP(3−)]: CHEBI:58223; formula C9H11N2O12P2, charge -3; SMILES O=c1ccn([C@@H]2O[C@H](COP(=O)([O-])OP(=O)([O-])[O-])[C@@H](O)[C@H]2O)c(=O)[nH]1
- H(+) [hydron]: CHEBI:15378; formula H, charge 1; SMILES [H+]
Reaction SMILES (left to right): [1*]C(=O)N[C@@H](CO)[C@H](O)/C=C/CCCCCCCCCCCCC.O=C1C=CN([C@@H]2O[C@H](COP(=O)([O-])OP(=O)([O-])O[C@H]3O[C@H](CO)[C@H](O)[C@H](O)[C@H]3O)[C@@H](O)[C@H]2O)C(=O)N1>>[1*]C(=O)N[C@@H](COC1O[C@H](CO)[C@H](O)[C@H](O)[C@H]1O)[C@H](O)/C=C/CCCCCCCCCCCCC.O=C1C=CN([C@@H]2O[C@H](COP(=O)([O-])OP(=O)([O-])[O-])[C@@H](O)[C@H]2O)C(=O)N1.[H+]
Status: approved, chemically balanced.
Specific form of: an N-acyl-sphingoid base + UDP-alpha-D-galactose = a beta-D-Gal-(1<->1')-ceramide + UDP + H(+) (RHEA:48344)

Literature: PMID:9125199
